EC 3.7.1.2: fumarylacetoacetase (BRENDA) (part 1 of 2)
Reaction: 4-Fumarylacetoacetate + H2O = acetoacetate + fumarate
Class: Hydrolases > Acting on carbon-carbon bonds > In ketonic substances
Synonyms: 4-fumarylacetoacetate fumarylhydrolase, acylpyruvase, AtFAH, beta-diketonase, diketo acid hydrolase, FAA, FAA hydrolase, FAH, fumarylacetoacetase, fumarylacetoacetate hydrolase, HmgB, mFAH, TTHA0809
BRENDA pathways: tyrosine metabolism
KEGG pathways: Microbial metabolism in diverse environments; Tyrosine metabolism
MetaCyc pathways: L-tyrosine degradation I; orcinol degradation

Protein in Bos taurus: studied in [Connors 1949, Edwards 1956, Hsiang 1972, Braun 1973, Mahuran 1977, Nagainis 1981, Grogan 2005]
Natural substrates and products in Bos taurus: 4-fumarylacetoacetate + H2O -> acetoacetate + fumarate [Edwards 1956, Hsiang 1972, Braun 1973, Nagainis 1981]; pyruvate + H2O -> ? [Braun 1973]
Substrates and products in Bos taurus: 2,4-diketohexanoate + H2O -> pyruvate + propanoate [Connors 1949]; triacetic acid + H2O -> acetoacetic acid + acetic acid [Connors 1949]; acetopyruvic acid + H2O -> acetic acid + pyruvic acid [Hsiang 1972]; 3-benzoylpropionate + H2O -> benzoate + propionate [Braun 1973]; 4-ethyl oxaloacetate + H2O -> ? [Braun 1973]; 4-ketopimelate + H2O -> succinate + propanoate [Braun 1973]; acetoacetate + H2O -> acetate [Braun 1973]; alpha-ketobutyrate + H2O -> ? [Braun 1973]; alpha-ketoglutarate + H2O -> ? [Braun 1973]; dihydroxytartrate + H2O -> ? [Braun 1973]; oxaloacetate + H2O -> ? [Braun 1973]; propionopyruvate + H2O -> ? [Braun 1973, Mahuran 1977, Nagainis 1981]; 3,5-dioxohexanoate + H2O -> ? [Mahuran 1977]; 3-phenylpropionopyruvate + H2O -> ? [Mahuran 1977]; 5-phenyl-3,5-dioxopentanoate + H2O -> ? [Mahuran 1977]; 6,6-dimethyl-3,5-dioxoheptanoate + H2O -> ? [Mahuran 1977]; acetopyruvate + H2O -> ? [Mahuran 1977]; benzoylpyruvate + H2O -> pyruvate + benzoate [Mahuran 1977]; butyropyruvate + H2O -> ? [Mahuran 1977]; pivalopyruvate + H2O -> ? [Mahuran 1977]; 4-fumarylacetoacetate + H2O -> acetoacetate + fumarate [Grogan 2005]; acetylpyruvate + H2O -> ? [Grogan 2005]
Metals and ions in Bos taurus: Cu2+ [Connors 1949]; Mg2+ [Connors 1949]
Inhibitors (-) in Bos taurus: Benzoylacetone (9 mM) [Connors 1949]; citrate (9 mM) [Connors 1949]; Fe3+ (inactivation by precipitating the proteins) [Connors 1949]; La3+ (inactivation by precipitating the proteins) [Connors 1949]; malonate (9 mM) [Connors 1949]; oxalate (9 mM) [Connors 1949]; 5,5'-dithiobis(2-nitrobenzoic acid) (1 mM) [Hsiang 1972]; DFP (1 mM) [Hsiang 1972]; N-ethylmaleimide (1 mM) [Hsiang 1972]; p-hydroxymercuribenzoate (1 mM) [Hsiang 1972]; Trinitrobenzenesulfonic acid (1 mM) [Hsiang 1972]; 3-benzoylpropionate (1 mM, 40% inhibition) [Braun 1973]; 4-ethyl oxaloacetate (1 mM, 30% inhibition) [Braun 1973]; 4-ketopimelate (1 mM, 10% inhibition) [Braun 1973]; acetoacetate (1 mM, 30% inhibition) [Braun 1973]; alpha-Ketobutyrate (1 mM, 50% inhibition) [Braun 1973]; alpha-ketoglutarate (1 mM, 50% inhibition) [Braun 1973]; Br- (50 mM for 50% inhibition) [Braun 1973]; Cl- (140 mM for 50% inhibition) [Braun 1973]; ClO4- (6 mM for 50% inhibition) [Braun 1973]; Dihydroxytartrate (1 mM, 100% inhibition) [Braun 1973]; F- (1.2 mM for 50% inhibition) [Braun 1973]; HCO3- (170 mM for 50% inhibition) [Braun 1973]; NO3- (12 mM for 50% inhibition) [Braun 1973]; oxaloacetate (1 mM, 90% inhibition) [Braun 1973]; pyruvate [Braun 1973]; SCN- (4.2 mM for 50% inhibition) [Braun 1973]; trichloroacetate (1.2 mM for 50% inhibition) [Braun 1973]; 5,5'-dithiobis(2-nitrobenzoic acid) [Nagainis 1981]; p-hydroxymercuribenzoate [Nagainis 1981]
KM in Bos taurus: 1.38 mM for triacetic acid [Connors 1949]; 0.12 mM for benzoylpyruvate [Mahuran 1977]; 0.14 mM for 6,6-dimethyl-3,5-dioxoheptanoate [Mahuran 1977]; 0.22 mM for 3-phenylpropionopyruvate [Mahuran 1977]; 0.27 mM for 3,5-dioxohexanoate [Mahuran 1977]; 0.31 mM for butyropyruvate [Mahuran 1977]; 0.47 mM for Acetopyruvate [Mahuran 1977]; 0.47 mM for propionopyruvate [Mahuran 1977]; 0.64 mM for pivalopyruvate [Mahuran 1977]; 0.89 mM for 5-phenyl-3,5-dioxopentanoate [Mahuran 1977]; 2.3-6 mM for propionopyruvate (dependent on pH) [Nagainis 1981]
Specific activity in Bos taurus: 36.3 µmol/min/mg [Hsiang 1972]; 0.35 µmol/min/mg [Mahuran 1977]
Localisation in Bos taurus: intracellular [Nagainis 1981]
Source tissue in Bos taurus: liver [Connors 1949, Edwards 1956, Hsiang 1972, Braun 1973, Mahuran 1977, Nagainis 1981, Grogan 2005]
Subunits in Bos taurus: dimer (2 * 38000-43000, SDS-PAGE, gel filtration, ultracentrifugation) [Mahuran 1977]; dimer (2 * 40000-43000, gel filtration) [Nagainis 1981]
Molecular weight in Bos taurus: 86000 Da (gel filtration) [Mahuran 1977]; 87000 Da (gel filtration) [Nagainis 1981]
pH optimum in Bos taurus: 6.5 (in maleate buffer) [Connors 1949]; 8 (in phosphate and borate buffer) [Connors 1949]; 7.3 [Mahuran 1977]
pH range in Bos taurus: 6-8.5 [Connors 1949]; 6.25-8.5 [Nagainis 1981]
Storage in Bos taurus: 4°C, 1 month [Connors 1949]; frozen, 3 months [Connors 1949]
Application in Bos taurus: medicine (plays a role in hereditary tyrosinemia) [Nagainis 1981]; medicine (plays a role in degradation pathway of phenylalanine and tyrosine) [Nagainis 1981]
Names used in Bos taurus: FAH [Grogan 2005]; fumarylacetoacetate hydrolase [Grogan 2005]

Protein in Homo sapiens: studied in [Lindblad 1977, Van Faassen 1990, Laberge 1990, Phaneuf 1991, Kvittingen 1993, Labelle 1993a, Labelle 1993b, Awata 1994, Bateman 2001, Bateman 2007]; FAH (P16930) [Weiss 2018, Macias 2019]
Reaction and mechanism in Homo sapiens: 4-fumarylacetoacetate + H2O = acetoacetate + fumarate (also acts on other 3,5- and 2,4-dioxo acids, mechanism involves a catalytic metal ion, a Glu/His catalyic diad, and a charged oxyanion hole) [Bateman 2001]
Natural substrates and products in Homo sapiens: 4-fumarylacetoacetate + H2O -> acetoacetate + fumarate [Van Faassen 1990, Bateman 2007, Macias 2019]; 4-fumarylacetoacetate + H2O -> acetoacetate + fumarate (final step of Phe and Tyr degradation, essential metabolic function, loss of enzyme function causes the fatal metabolic disease hereditary tyrosinemia type I, i.e. HT1) [Bateman 2001]
Substrates and products in Homo sapiens: succinylacetoacetate + H2O -> ? [Lindblad 1977]; 4-fumarylacetoacetate + H2O -> acetoacetate + fumarate [Kvittingen 1993, Bateman 2001, Weiss 2018]
Metals and ions in Homo sapiens: Ca2+ [Bateman 2001]; Mg2+ (bound to the active site of the enzyme) [Bateman 2001]
Inhibitors (-) in Homo sapiens: 4-(hydroxymethylphosphinoyl)-3-oxo-butanoic acid (i.e. HMPOBA, competitive) [Bateman 2001]; 3-[(3-carboxy-2-oxopropyl)hydroxyphosphinyl]acrylate (COPHPAA) [Bateman 2007]; 4-[(2-carboxyethyl)-hydroxyphosphinyl]-3-oxobutyrate (CEHPOBA) [Bateman 2007]
Ki in Homo sapiens: 0.085 mM for 4-(hydroxymethylphosphinoyl)-3-oxo-butanoic acid (37°C, recombinant enzyme) [Bateman 2001]; 0.000012 mM for 3-[(3-carboxy-2-oxopropyl)hydroxyphosphinyl]acrylate [Bateman 2007]; 0.000041 mM for 4-[(2-carboxyethyl)-hydroxyphosphinyl]-3-oxobutyrate [Bateman 2007]
KM in Homo sapiens: 0.021 mM for Fumarylacetoacetate [Van Faassen 1990]; 0.8-1.2 mM for Fumarylacetoacetate (liver, dependent on patients) [Kvittingen 1993]; 0.0252 mM for 4-Fumarylacetoacetate (pH 7.4, 22°C) [Macias 2019]
kcat in Homo sapiens: 0.1 s-1 for 4-Fumarylacetoacetate (pH 7.4, 22°C) [Macias 2019]
Specific activity in Homo sapiens: 1558 µmol/min/mg [Van Faassen 1990]; 0.0004-0.032 µmol/min/mg (liver, dependent on patients) [Kvittingen 1993]
Function in Homo sapiens: malfunction (more than 100 mutations in the gene encoding fumarylacetoacetate hydrolase cause hereditary tyrosinemia type I, a metabolic disorder characterized by elevated blood levels of tyrosine) [Macias 2019]
Localisation in Homo sapiens: intracellular [Van Faassen 1990]; cytosol [Weiss 2018]
Source tissue in Homo sapiens: kidney [Lindblad 1977, Labelle 1993a]; liver [Lindblad 1977, Van Faassen 1990, Laberge 1990, Phaneuf 1991, Kvittingen 1993, Labelle 1993a, Labelle 1993b]; erythrocyte [Laberge 1990]; fibroblast [Kvittingen 1993]; brain [Labelle 1993a]; skin fibroblast [Awata 1994]
Variants in Homo sapiens: A134D (mutant with decrased enzyme activity) [Labelle 1993b]; F62C (mutant with decrased enzyme activity) [Awata 1994]; A134D (activity is less than 5% compared to wild-type activity) [Macias 2019]; A35T (activity is about 15% compared to wild-type activity) [Macias 2019]; C193R (no activity) [Macias 2019]; D233V (activity is about 5% compared to wild-type activity) [Macias 2019]; F62C (activity is about 20% compared to wild-type activity) [Macias 2019]; G158D (no activity) [Macias 2019]; G207D (activity is less than 10% compared to wild-type activity) [Macias 2019]; G337S (activity is about 5% compared to wild-type activity) [Macias 2019]; G343W (activity is about % compared to wild-type activity) [Macias 2019]; G369V (activity is about % compared to wild-type activity) [Macias 2019]; N16I (no activity) [Macias 2019]; P249T (activity is about 10% compared to wild-type activity) [Macias 2019]; P261L (activity is about 5% compared to wild-type activity) [Macias 2019]; P342L (activity is about 95% compared to wild-type activity) [Macias 2019]; R381G (activity is about % compared to wild-type activity) [Macias 2019]; T294P (activity is about 45% compared to wild-type activity) [Macias 2019]; V166G (activity is about 70% compared to wild-type activity) [Macias 2019]; W234G (activity is about 10% compared to wild-type activity) [Macias 2019]
Subunits in Homo sapiens: dimer (2 * 41000, SDS-PAGE) [Van Faassen 1990]; dimer (2 * 40000, SDS-PAGE) [Phaneuf 1991]; dimer (at physiological temperatures and concentrations, the wild-type enzyme (FAH) is in equilibrium between a catalytically active dimer and a monomeric species, with the latter being inactive and prone to oligomerization and aggregation) [Macias 2019]
Molecular weight in Homo sapiens: 41000 Da (2 * 41000, SDS-PAGE) [Van Faassen 1990]; 83000 Da (gel filtration) [Van Faassen 1990]; 40000 Da (2 * 40000, SDS-PAGE) [Phaneuf 1991]; 80000 Da (SDS-PAGE) [Phaneuf 1991]
pH optimum in Homo sapiens: 7.2 [Van Faassen 1990]; 7 (activity assay) [Bateman 2007]; 7.4 (assay at) [Macias 2019]
pH range in Homo sapiens: 6.8-7.6 [Van Faassen 1990]
Temperature optimum in Homo sapiens: 37 °C (assay at) [Bateman 2001]
Thermal stability in Homo sapiens: 48 °C (dimer dissociates into the monomer, consistent with the irreversible aggregation observed) [Macias 2019]
Storage in Homo sapiens: -70°C, phosphate buffer, pH 7.2, several months [Van Faassen 1990]; -70°C, several years [Laberge 1990]
Organic solvents in Homo sapiens: guanidine-HCl (chemical denaturation using guanidinium chloride at a physiological temperature (37 °C) is reversible) [Macias 2019]
Cloning in Homo sapiens: expression in CV-1 transfected cells [Labelle 1993b]; expression in BMT-10 cells [Awata 1994]; expression of C-terminally His-tagged enzyme in a bacterial expression system [Bateman 2001]; for expression in Escherichia coli [Bateman 2007]
Purification in Homo sapiens: recombinant His-tagged enzyme [Bateman 2001]
Application in Homo sapiens: medicine (plays a role in hereditary tyrosinemia) [Lindblad 1977, Van Faassen 1990, Laberge 1990, Phaneuf 1991, Kvittingen 1993, Labelle 1993a, Labelle 1993b, Awata 1994]; medicine (plays a role in degradation pathway of phenylalanine and tyrosine) [Van Faassen 1990, Kvittingen 1993, Labelle 1993a, Labelle 1993b, Awata 1994]; medicine (hereditary tyrosinaemia type 1 results from deficiency of fumarylacetoacetase) [Bateman 2007]
Names used in Homo sapiens: beta-diketonase [Bateman 2001]; FAH [Bateman 2001, Bateman 2007, Weiss 2018, Macias 2019]; fumarylacetoacetate hydrolase [Bateman 2001, Bateman 2007]; FAA hydrolase [Bateman 2007]; fumarylacetoacetase [Bateman 2007]

Protein in Mus musculus: studied in [Meister 1948, Klebig 1992, Grompe 1993, Timm 1999, Bateman 2001, Grogan 2005, Werner 2009]; Fah (P35505) [Bateman 2007, Eggenhofer 2008]
Reaction and mechanism in Mus musculus: 4-fumarylacetoacetate + H2O = acetoacetate + fumarate (also acts on other 3,5- and 2,4-dioxo acids, mechanism involves a catalytic metal ion, a Glu/His catalyic diad, and a charged oxyanion hole, side chain mobility in the active site) [Bateman 2001]
Natural substrates and products in Mus musculus: 4-fumarylacetoacetate + H2O -> acetoacetate + fumarate [Timm 1999, Bateman 2007]; 4-fumarylacetoacetate + H2O -> acetoacetate + fumarate (final step of Phe and Tyr degradation, essential metabolic function, loss of enzyme function causes the fatal metabolic disease hereditary tyrosinemia type I, i.e. HT1) [Bateman 2001]
Substrates and products in Mus musculus: 4-fumarylacetoacetate + H2O -> acetoacetate + fumarate (formation of a tetrahedral alkoxy transition state intermediate) [Bateman 2001]; 4-fumarylacetoacetate + H2O -> acetoacetate + fumarate [Grogan 2005]
Metals and ions in Mus musculus: Ca2+ [Timm 1999, Grogan 2005]; Ca2+ (bound to the free enzyme) [Bateman 2001]; Mg2+ (bound to the active site of the enzyme) [Bateman 2001]; metal ligand binding distance analysis from crystal structure [Bateman 2001]; Mg2+ (stabilizes the beta-roll that constitutes the active site of the enzyme) [Grogan 2005]
Inhibitors (-) in Mus musculus: 4-(hydroxymethylphosphinoyl)-3-oxo-butanoic acid (i.e. HMPOBA, competitive) [Bateman 2001]; 3-[(3-carboxy-2-oxopropyl)hydroxyphosphinyl]acrylate (COPHPAA) [Bateman 2007]; 4-[(2-carboxyethyl)-hydroxyphosphinyl]-3-oxobutyrate (CEHPOBA) [Bateman 2007]
Specific activity in Mus musculus: 0.0575 µmol/min/mg (kidney) [Meister 1948]; 0.0803 µmol/min/mg (liver) [Meister 1948]
Source tissue in Mus musculus: kidney [Meister 1948]; liver [Meister 1948, Klebig 1992, Grompe 1993, Bateman 2007]; spleen [Klebig 1992]; intestinal epithelium (primary cell) [Werner 2009]
Variants in Mus musculus: A134D [Timm 1999]; C193R (mutant may affect the active-site geometry) [Timm 1999]; D233V (mutant) [Timm 1999]; G158D (mutant may affect the active-site geometry) [Timm 1999]; G158D (mutant may affect the active site by perturbing the FAH quarternary structure) [Timm 1999]; G207D (mutant may affect the active-site geometry) [Timm 1999]; G369V (mutant may affect the active-site geometry) [Timm 1999]; N16I (mutant may disrupt activity by causing misfolding) [Timm 1999]; P249T (mutant may affect the active-site geometry) [Timm 1999]; P261L (mutant may cause general structural effects or misfolding by disrupting the hydrophobic core, the native mainchain conformation and/or important electrostatic interactions) [Timm 1999]; P342L (mutant may cause general structural effects or misfolding by disrupting the hydrophobic core, the native mainchain conformation and/or important electrostatic interactions) [Timm 1999]; S405H (mutant may cause general structural effects or misfolding by disrupting the hydrophobic core, the native mainchain conformation and/or important electrostatic interactions) [Timm 1999]; V166G (mutant may affect the active-site geometry) [Timm 1999]; W234G (mutant may affect the active-site geometry) [Timm 1999]
Subunits in Mus musculus: dimer (2 * 46000) [Timm 1999]; dimer (2 * 46000, method not mentioned) [Grogan 2005]
Molecular weight in Mus musculus: 46000 Da (2 * 46000) [Timm 1999]; 46000 Da (2 * 46000, method not mentioned) [Grogan 2005]
pH optimum in Mus musculus: 7 (activity assay) [Bateman 2007]
Temperature optimum in Mus musculus: 37 °C (assay at) [Bateman 2001]
Crystal structure in Mus musculus: inhibitor complexed enzyme, 3 mg/ml purified hanging drop vapor diffusion method, room temperature, in a 2:1 ratio with precipitant solution, containing 17-18% PEG 8000, 0.03-0.15 nickel acetate, no to 0.24 M sodium acetate, 0.1 M sodium cacodylate, pH 6.5, soaking in inhibitor 4-(hydroxymethylphosphinoyl)-3-oxo-butanoic acid solution for 16 h prior to data collection via X-ray diffraction, structure determination and analysis at 1.3 A resolution [Bateman 2001]; a high-resolution crystal structure of the FAH-CEHPOBA complex is soved at 1.35 A [Bateman 2007]
Cloning in Mus musculus: expression as glutathione S-transferase fusion protein [Bateman 2001]; for expression in Escherichia coli [Bateman 2007]; generation of a Fah-knockout mutant as a model of hereditary tyrosinemia type I. Transplantation of wild-type bone marrow cells from fully allogeneic BALB/c donors into Fah-knockout mutant after lethal total body irradiation results in healthy recipients without pharmacological support [Eggenhofer 2008]; proteome analysis. FAH protein level is down-regulated in the Fe2+ adequate fed TNF-deltaARE mutant and up-regulated in the Fe2+ low fed TNF-deltaARE mutant compared to wild-type [Werner 2009]
Purification in Mus musculus: recombinant His-tagged enzyme, fusion protein is cleaved from the fusion tag by bovine thrombin [Bateman 2001]
Application in Mus musculus: medicine (plays a role in hereditary tyrosinemia) [Klebig 1992, Timm 1999]; medicine (plays a role in degradation pathway of phenylalanine and tyrosine) [Klebig 1992, Grompe 1993, Timm 1999]; medicine (hereditary tyrosinaemia type 1 results from deficiency of fumarylacetoacetase) [Bateman 2007]
Names used in Mus musculus: beta-diketonase [Bateman 2001]; FAH [Bateman 2001, Grogan 2005, Bateman 2007, Eggenhofer 2008, Werner 2009]; fumarylacetoacetate hydrolase [Bateman 2001, Grogan 2005, Bateman 2007, Eggenhofer 2008, Werner 2009]; FAA hydrolase [Bateman 2007]; fumarylacetoacetase [Bateman 2007]; mFAH [Bateman 2007]

Protein in Rattus norvegicus: studied in [Meister 1948, Edwards 1956, Doshi 1977, Labelle 1991, Labelle 1993a, Williams 2004]
Natural substrates and products in Rattus norvegicus: 4-fumarylacetoacetate + H2O -> acetoacetate + fumarate [Edwards 1956, Doshi 1977]
Substrates and products in Rattus norvegicus: 2,4-diketo-4-(4-methylphenyl)butyrate + H2O -> pyruvate + (4-methylphenyl)acetate [Meister 1948]; 2,4-diketo-4-phenylbutyrate + H2O -> pyruvate + phenylacetate [Meister 1948]; 2,4-diketo-5,5-dimethylhexanoate + H2O -> pyruvate + 2,2-dimethylpropanoate [Meister 1948]; 2,4-diketo-5-methylheptanoate + H2O -> pyruvate + 2-methylbutanoate [Meister 1948]; 2,4-diketo-5-methylhexanoate + H2O -> pyruvate + isobutanoate [Meister 1948]; 2,4-diketocaprate + H2O -> pyruvate + heptanoate [Meister 1948]; 2,4-diketoheptanoate + H2O -> pyruvate + butanoate [Meister 1948]; 2,4-diketohexanoate + H2O -> pyruvate + propanoate [Meister 1948]; 2,4-diketononanoate + H2O -> pyruvate + hexanoate [Meister 1948]; 2,4-diketooctanoate + H2O -> pyruvate + pentanoate [Meister 1948]; 2,4-diketoundecanoate + H2O -> pyruvate + octanoate [Meister 1948]; 2,4-diketovalerate + H2O -> pyruvate + acetate [Meister 1948]; 4-fumarylacetoacetate + H2O -> acetoacetate + fumarate [Williams 2004]
Inhibitors (-) in Rattus norvegicus: not inhibited by 2-(2-nitro-4-trifluoromethylbenzoyl)-cyclohexane-1,3-dione [Williams 2004]
Specific activity in Rattus norvegicus: 0.025 µmol/min/mg (kidney, 2,4-diketo-6-methyl heptanoate) [Meister 1948]; 0.036 µmol/min/mg (kidney, 2,4-diketooctanoate) [Meister 1948]; 0.048 µmol/min/mg (liver, 2,4-diketo-6-methyl heptanoate) [Meister 1948]; 0.0523 µmol/min/mg (kidney, 2,4-diketoheptanoate) [Meister 1948]; 0.0547 µmol/min/mg (kidney) [Meister 1948]; 0.061 µmol/min/mg (kidney, 2,4-diketo-5,5-dimethyl hexanoate) [Meister 1948]; 0.0688 µmol/min/mg (liver) [Meister 1948]; 0.07 µmol/min/mg (liver, 2,4-diketooctanoate) [Meister 1948]; 0.0885 µmol/min/mg (kidney, 2,4-diketononanoate) [Meister 1948]; 0.0923 µmol/min/mg (liver, 2,4-diketoheptanoate) [Meister 1948]; 0.103 µmol/min/mg (liver, 2,4-diketo-5,5-dimethyl hexanoate) [Meister 1948]; 0.111 µmol/min/mg (liver, 2,4-diketoundecanoate) [Meister 1948]; 0.127 µmol/min/mg (kidney, 2,4-diketovalerate) [Meister 1948]; 0.148 µmol/min/mg (kidney, 2,4-diketo-5-methyl hexanoate) [Meister 1948]; 0.16 µmol/min/mg (kidney, 2,4-diketocaprate) [Meister 1948]; 0.168 µmol/min/mg (liver, 2,4-diketononanoate) [Meister 1948]; 0.245 µmol/min/mg (kidney, 2,4-diketohexanoate) [Meister 1948]; 0.248 µmol/min/mg (liver, 2,4-diketo-5-methyl hexanoate) [Meister 1948]; 0.25 µmol/min/mg (liver, 2,4-diketovalerate) [Meister 1948]; 0.337 µmol/min/mg (liver, 2,4-diketocaprate) [Meister 1948]; 0.395 µmol/min/mg (liver, 2,4-diketohexanoate) [Meister 1948]; 0.495 µmol/min/mg (kidney, 2,4-diketoundecanoate) [Meister 1948]; 69.3 µmol/min/mg [Doshi 1977]
Localisation in Rattus norvegicus: intracellular [Doshi 1977]
Source tissue in Rattus norvegicus: kidney [Meister 1948, Labelle 1991, Labelle 1993a]; liver [Meister 1948, Edwards 1956, Doshi 1977, Labelle 1991, Labelle 1993a]; brain [Labelle 1993a]; blood plasma [Williams 2004]; proximal tubule [Williams 2004]
Subunits in Rattus norvegicus: dimer (2 * 43000, SDS-PAGE) [Labelle 1991]
Molecular weight in Rattus norvegicus: 43000 Da (2 * 43000, SDS-PAGE) [Labelle 1991]; 43000 Da (SDS-PAGE) [Labelle 1993a]
pH optimum in Rattus norvegicus: 7.5-7.8 (2,4-diketohexanoate) [Meister 1948]; 8-8.5 (2,4-diketocaprate) [Meister 1948]; 8-8.6 (2,4-diketononanoate) [Meister 1948]
Application in Rattus norvegicus: medicine (plays a role in degradation pathway of phenylalanine and tyrosine) [Doshi 1977, Labelle 1991, Labelle 1993a]
Names used in Rattus norvegicus: FAH [Williams 2004]; fumarylacetoacetate hydrolase [Williams 2004]

Protein in Arabidopsis thaliana: studied in [Dixon 2006]; FAH (Q8RW90) [Han 2013, Zhi 2016, Huang 2018]
Natural substrates and products in Arabidopsis thaliana: 4-fumarylacetoacetate + H2O -> acetoacetate + fumarate [Han 2013]; 4-fumarylacetoacetate + H2O -> acetoacetate + fumarate (the enzyme catalyzes the last step in the Tyr degradation pathway) [Zhi 2016]; 4-fumarylacetoacetate + H2O -> acetoacetate + fumarate (final step in the Tyr degradation pathway) [Huang 2018]
Substrates and products in Arabidopsis thaliana: 4-fumarylacetoacetate + H2O => acetoacetate + fumarate [Dixon 2006]; maleylacetoacetate + H2O -> acetoacetate + maleate [Dixon 2006]; 4-fumarylacetoacetate + H2O -> acetoacetate + fumarate [Zhi 2016, Huang 2018]
Inhibitors (-) in Arabidopsis thaliana: succinylacetone (treatment of wild-type seedlings with succinylacetone mimicks the sscd1 phenotypes: the treated wild-type seedlings exhibit wilted leaves and slow-growth symptoms under long-day, these symptoms are more severe under short-day. The sscd1 mutant is more sensitive to succinylacetone than the wild type under long-day) [Han 2013]
Function in Arabidopsis thaliana: malfunction (an Arabidopsis thaliana short-day sensitive cell death1 (sscd1) mutant displays a spontaneous cell death phenotype under short-day conditions, disruption of FAH leads to cell death, phenotype overview. The spontaneous cell death phenotype of the sscd1 mutant is completely eliminated by further knockout of the gene encoding the putative homogentisate dioxygenase, which catalyzes homogentisate into maleylacetoacetate (the antepenultimate step) in the Tyr degradation pathway. Treatment of Arabidopsis wild-type seedlings with succinylacetone, an abnormal metabolite caused by loss of FAH in the Tyr degradation pathway, mimicks the sscd1 cell death phenotype) [Han 2013]; metabolism (fumarylacetoacetate hydrolase hydrolyzes fumarylacetoacetate to fumarate and acetoacetate, the final step in the tyrosine degradation pathway that is essential for plant survival under short-day conditions) [Han 2013]; malfunction (lethal phenotype of the short-day sensitive cell death1 (sscd1) seedlings resulting from the loss of fumarylacetoacetate hydrolase) [Zhi 2016]; physiological function (the enzyme catalyzes the last step in the Tyr degradation pathway) [Zhi 2016]; malfunction (the sscd1 mutant is hypersensitive to salt stress. The sscd1 mutant shows more accumulation of reactive oxygen species (ROS) and less up-regulation of some ROS-scavenging genes such as ASCORBATE PEROXIDASE 2 and COPPER/ZINC SUPEROXIDE DISMUTASE 1 compared with wild type under salt stress. The sscd1 mutant exhibits hypersensitivity to oxidative stress compared with wild type enzyme. Loss of fumarylacetoacetate hydrolase in sscd1 mutant leads to the accumulation of Tyr degradation intermediates, which impairs the up-regulation of some ROS-scavenging genes under salt stress, causing more accumulation of ROS, resulting in the hypersensitivity of sscd1 to salt stress) [Huang 2018]; physiological function (final step in the Tyr degradation pathway) [Huang 2018]
Expression in Arabidopsis thaliana: up-regulated (the SSCD1 gene is up-regulated by salt stress and by H2O2) [Huang 2018]
Source tissue in Arabidopsis thaliana: seedling [Han 2013]
Variants in Arabidopsis thaliana: isolation and analysis of the sscd1-1 mutant. Generation of the sscd1 hgo double mutant through genetic crossing of sscd1-1 with hgo-1, an inactive homogentisate dioxygenase mutant, phenotypic analysis [Han 2013]
Subunits in Arabidopsis thaliana: monomer or dimer (gel filtration analysis gives an estimated molecular mass of 65000 Da which is an equivalent to 1.4 monomers) [Dixon 2006]
Molecular weight in Arabidopsis thaliana: 65000 Da (SDS-PAGE) [Dixon 2006]
Cloning in Arabidopsis thaliana: expressed in Escherichia coli [Dixon 2006]; SSCD1 gene, DNA and amino acid sequence determination and analysis, map-based cloning [Han 2013]
Purification in Arabidopsis thaliana: nickel-chelate affinity chromatography [Dixon 2006]
Application in Arabidopsis thaliana: biotechnology (participation in the synthesis of vitamin E and other tocopherols) [Dixon 2006]
Names used in Arabidopsis thaliana: AtFAH [Dixon 2006]; FAH [Dixon 2006, Han 2013]; fumarylacetoacetate hydrolase [Dixon 2006, Huang 2018]; SSCD1 [Zhi 2016, Huang 2018]

References:
[Meister 1948] Meister, A.; Greenstein, J.P. Enzymatic hydrolysis of 2,4-diketo acids (1948), J. Biol. Chem., 175, 573-588.
[Connors 1949] Connors, W.M.; Stotz, E. The purification and properties of a triacetic acid-hydrolyzing enzyme (1949), J. Biol. Chem., 178, 881-890.
[Edwards 1956] Edwards, S.W.; Knox, W.E. Homogentisate metabolism: The isomerization of meleylacetoacetate by an enzyme which requires glutathione (1956), J. Biol. Chem., 220, 79-91.
[Hsiang 1972] Hsiang,.H.; Sim, S.S.; Mahuran, D.J.; Schmidt, Jr., D.E. Purification and properties of a diketo acid hydrolase from beef liver (1972), Biochemistry, 11, 2098-2102.
[Braun 1973] Braun, C.V.; Schmidt, Jr., D.E. Inhibition of fumarylacetoacetate fumarylhydrolase by monovalent anions (1973), Biochemistry, 12, 4878-4881.
[Mahuran 1977] Mahuran, D.J.; Angus, R.H.; Braun, C.V.; Sim, S.S.; Schmidt, Jr., D.E. Characterization and substrate specificity of fumarylacetoacetate fumarylhydrolase (1977), Can. J. Biochem., 55, 1-8.
[Lindblad 1977] Lindblad, B.; Lindstedt, S.; Steen, G. On the enzymic defects in hereditary tyrosinemia (1977), Proc. Natl. Acad. Sci. USA, 74, 4641-4645.
[Doshi 1977] Doshi, K.S.; Schmidt, Jr., D.E. Localization of fumarylacetoacetate fumarylhydrolase in rat liver (1977), Can. J. Biochem., 56, 866-868.
[Nagainis 1981] Nagainis, M.P.; Pu, W.; Cheng, B.; Taylor, K.E.; Schmidt, Jr., D.E. Effects of pH and sulfhydryl specific reagents on 4-fumarylacetoacetate fumarylhydrolase (1981), Biochim. Biophys. Acta, 657, 203-211.
[Van Faassen 1990] Van Faassen, H.; van den Berg, I.E.T.; Berger, R. Purification of human liver fumarylacetoacetase using immunoaffinity chromatography (1990), J. Biochem. Biophys. Methods, 20, 317-324.
[Laberge 1990] Laberge, C.; Grenier, A.; Valet, J.P.; Morissette, J. Fumarylacetoacetase measurement as a mass-screening procedure for hereditary tyrosinemia type I (1990), Am. J. Hum. Genet., 47, 325-328.
[Phaneuf 1991] Phaneuf, D.; Labelle, Y.; Berube, D.; Arden, K.; Cavenee, W.; Gagne, R; Tanguay, R.M. Cloning and expression of the cDNA encoding human fumarylacetoacetate hydrolase, the enzyme deficient in hereditary tyrosinemia: Assignment of the gene to chromosome 15 (1991), Am. J. Hum. Genet., 48, 525-535.
[Labelle 1991] Labelle, Y.; Phaneuf, D.; Tanguay, R.M. Cloning and expression analysis of a cDNA encoding fumarylacetoacetate hydrolase: post-transcriptional modulation in rat liver and kidney (1991), Gene, 104, 197-202.
[Klebig 1992] Klebig, M.L.; Russell, L.B.; Rinchik, E.M. Murine fumarylacetoacetate hydrolase (Fah) gene is disrupted by a neonatally lethal albino deletion that defines the hepatocyte-specific developmental regulation 1 (hsdr-1) locus (1992), Proc. Natl. Acad. Sci. USA, 89, 1363-1367.
[Kvittingen 1993] Kvittingen, E.A.; Rootwelt, H.; Brandtzaeg, P.; Bergan, A.; Berger, R. Hereditary tyrosinemia type I (1993), J. Clin. Invest., 91, 1816-1821.
[Labelle 1993a] Labelle, Y.; Puymirat, J.; Tanguay, R.M. Localization of cells in the rat brain expressing fumarylacetoacetate hydrolase, the deficient enzyme in hereditary tyrosinemia type 1 (1993), Biochim. Biophys. Acta, 1180, 250-256.
[Grompe 1993] Grompe, M.; Al-Dhalimy, M.; Finegold, M.; Ou, C.N.; Burlingame, T.; Kennaway, N.G.; Soriano, P. Loss of fumarylacetoacetate hydrolysis is responsible for the neonatal hepatic dysfunction phenotype of lethal albino mice (1993), Genes Dev., 7, 2298-2307.
[Labelle 1993b] Labelle, Y.; Phaneuf, D.; Leclerc, B.; Tanguay, R.M. Characterization of the human fumarylacetoacetate hydrolase gene and identification of a missense mutation abolishing enzymatic activity (1993), Hum. Mol. Genet., 2, 941-946.
[Awata 1994] Awata, H.; Endo, F.; Tanoue, A.; Kitano, A.; Nakano, Y.; Matsuda, I. Structural organization and analysis of the human fumarylacetoacetate hydrolase gene in tyrosinemia type I (1994), Biochim. Biophys. Acta, 1226, 168-172.
[Timm 1999] Timm, D.E.; Mueller, H.A.; Bhanumoorthy, P.; Harp, J.M.; Bunick, G.J. Crystal structure and mechanism of a carbon-carbon bond hydrolase (1999), Structure, 7, 1023-1033.
[Bateman 2001] Bateman, R.L.; Bhanumoorthy, P.; Witte, J.F.; McClard, R.W.; Grompe, M.; Timm, D.E. Mechanistic inferences from the crystal structure of fumarylacetoacetate hydrolase with a bound phosphorus-based inhibitor (2001), J. Biol. Chem., 276, 15284-15291.
[Grogan 2005] Grogan, G. Emergent mechanistic diversity of enzyme-catalysed beta-diketone cleavage (2005), Biochem. J., 388, 721-730.
[Dixon 2006] Dixon, D.P.; Edwards, R. Enzymes of tyrosine catabolism in Arabidopsis thaliana (2006), Plant Sci., 171, 360-366.
[Williams 2004] Williams, R.E.; Lock, E.A. D-serine-induced nephrotoxicity: possible interaction with tyrosine metabolism (2004), Toxicology, 201, 231-238.
[Bateman 2007] Bateman, R.L.; Ashworth, J.; Witte, J.F.; Baker, L.J.; Bhanumoorthy, P.; Timm, D.E.; Hurley, T.D.; Grompe, M.; McClard, R.W. Slow-onset inhibition of fumarylacetoacetate hydrolase by phosphinate mimics of the tetrahedral intermediate: kinetics, crystal structure and pharmacokinetics (2007), Biochem. J., 402, 251-260.
[Eggenhofer 2008] Eggenhofer, E.; Popp, F.C.; Renner, P.; Slowik, P.; Neuwinger, A.; Piso, P.; Geissler, E.K.; Schlitt, H.J.; Dahlke, M.H. Allogeneic bone marrow transplantation restores liver function in Fah-knockout mice (2008), Exp. Hematol., 36, 1507-1513.
[Werner 2009] Werner, T.V.; Hoermannsperger, G.; Schuemann, K.; Hoelzlwimmer, G.; Tsuji, S.; Haller, D. Intestinal epithelial cell proteome from wild type and TNFARE/WT mice: effect of iron on the development of chronic ileitis (2009), J. Proteome Res., 8, 3252-3264.
[Han 2013] Han, C.; Ren, C.; Zhi, T.; Zhou, Z.; Liu, Y.; Chen, F.; Peng, W.; Xie, D. Disruption of fumarylacetoacetate hydrolase causes spontaneous cell death under short-day conditions in Arabidopsis (2013), Plant Physiol., 162, 1956-1964.
[Weiss 2018] Weiss, A.K.H.; Loeffler, J.R.; Liedl, K.R.; Gstach, H.; Jansen-Duerr, P. The fumarylacetoacetate hydrolase (FAH) superfamily of enzymes multifunctional enzymes from microbes to mitochondria (2018), Biochem. Soc. Trans., 46, 295-309 .
[Macias 2019] Macias, I.; Lain, A.; Bernardo-Seisdedos, G.; Gil, D.; Gonzalez, E.; Falcon-Perez, J.M.; Millet, O. Hereditary tyrosinemia type I-associated mutations in fumarylacetoacetate hydrolase reduce the enzyme stability and increase its aggregation rate (2019), J. Biol. Chem., 294, 13051-13060 .
[Zhi 2016] Zhi, T.; Zhou, Z.; Huang, Y.; Han, C.; Liu, Y.; Zhu, Q.; Ren, C. Sugar suppresses cell death caused by disruption of fumarylacetoacetate hydrolase in Arabidopsis (2016), Planta, 244, 557-571 .
[Huang 2018] Huang, L.; Hu, C.; Cai, W.; Zhu, Q.; Gao, B.; Zhang, X.; Ren, C. Fumarylacetoacetate hydrolase is involved in salt stress response in Arabidopsis (2018), Planta, 248, 499-511 .